CRL3 E3 ubiquitin ligase complex, KLHL21 variant
Organism: Homo sapiens
Complex Portal accession: CPX-8110
Also called: CRL3-KLHL21 complex; BCR E3 ubiquitin ligase complex, KLHL21 variant
Assembly: Heterohexamer

E3 ubiquitin ligase which catalyzes the transfer of ubiquitin from an E2 enzyme to a substrate bound to a substrate receptor by promoting the formation of an isopeptide bond between the Ub carboxy-terminus and specific lysine side chains on the substrate. CRL3-KLHL21 target proteins include the microtubule-plus-end interacting proteins (+TIPs), MAPRE1 (Q15691) thus promoting cell migration by controlling microtubuke and focal adhesion dynamics at the cell cortex

Properties: The cullin protein (CUL3) acts as an assembly factor that provides a scaffold for assembly of a RING box-domain protein (RBX1) and a BTB (Bric-a-brac, Tramtrack, and Broad) domain-containing proteins as substrate receptor. The BTB adaptor domain dimerizes and recruits two CUL3 subunits into the CRL3 complex via an 8 amino acid N-terminal extension sequence of CUL3 which enables binding to the 3-box, a two-helix extension of the BTB domain, in a hydrophobic groove centrally located between the BTB and BACK domains of the adaptor. The BTB-containing proteins typically host a second protein-protein interaction domain, so that a single subunit functions as both adaptor and substrate-recognition module.

Gene Ontology: Cul3-RING ubiquitin ligase complex (GO:0031463); ubiquitin protein ligase activity (GO:0061630); proteasome-mediated ubiquitin-dependent protein catabolic process (GO:0043161); ubiquitin binding (GO:0043130)

Components:
1. RBX1 (E3 ubiquitin-protein ligase RBX1, UniProt P62877), 2 copies
2. CUL3 (Cullin-3, UniProt Q13618), 2 copies
3. KLHL21 (Kelch-like protein 21, UniProt Q9UJP4), 2 copies

EC: 2.3.2.32
Reactome: R-HSA-976101
Evidence: biological system reconstruction evidence based on inference from background scientific knowledge used in manual assertion (ECO:0005547)
References: PMID 27641145, PMID 35580799, PMID 24959344, PMID 29249570, PMID 19995937